Caption: Main targets of (p)ppGpp in Firmicutes and Gammaproteobacteria. The regulatory nucleotides (p)ppGpp alter cellular metabolism in response to stress by directly binding to a variety of enzymes. For transcription in Gammaproteobacteria, (p)ppGpp binds directly to RNAP together with the DksA coeffector to modulate promoter selection (, , ). Repression or activation of target genes is dependent on discriminator sequences encoded in the promoter region (). Furthermore, (p)ppGpp promotes alternative σ factor usage (). In Firmicutes, (p)ppGpp is unable to bind to RNAP (, ). In this case, transcription is indirectly regulated through depletion of GTP. Low intracellular levels of GTP and BCAA alleviate repression of the global transcriptional regulator CodY, leading to activation of amino acid biosynthesis, nutrient transport, and virulence genes (, , ). In addition, GTP depletion represses transcription of genes, such as rRNA (rrn) operons, requiring GTP as their initiating nucleotide (+1G). For GTP biosynthesis in Gammaproteobacteria, (p)ppGpp lowers GTP production by inhibiting IMP dehydrogenase (GuaB), the first enzyme in the de novo guanine nucleotide synthesis pathway (), as well as hypoxanthine phosphoribosyltransferase (HprT) and xanthine-guanine phosphoribosyltransferase (Gpt). In Firmicutes, (p)ppGpp rapidly depletes GTP levels through inhibition of GuaB, HprT, and guanylate kinase (Gmk), halting both de novo and salvage pathways (). For translation in Gammaproteobacteria, (p)ppGpp directly alters translation initiation and elongation by inactivating initiation factor 2 (IF-2) and elongation factor G (EF-G) (, ). Moreover, ribosomal maturation and mRNA translation/stability are affected by inhibition of small GTPases and interaction with the Csr system, respectively (, , ). In Firmicutes, (p)ppGpp directly inhibits protein translation through inactivation of small GTPases and IF-2 (, ). For DNA replication, (p)ppGpp-specific inhibition of DNA primase is observed in both bacterial groups, whereas replication is blocked at the initiation step in Gammaproteobacteria and at the elongation step in Firmicutes ().
Paper: Many Means to a Common End: the Intricacies of (p)ppGpp Metabolism and Its Control of Bacterial Homeostasis. Anthony O. Gaca, et al. J Bacteriol. 2015 Apr;197(7):1146-1156. PMC4352657, F1
Pathway figure: Main targets of (p)ppGpp in Firmicutes and Gammaproteobacteria
